LAT: pathway-derived functional interactions
Reactome functional interaction network. Organism: Homo sapiens.

LAT acts on [activation, catalysis] CDC42.
LAT acts on [activation] MAP3K1, MAP3K7, PRKCQ, WAS.
LAT acts on [catalysis, same complex, shared input] RAC1.
LAT acts on [catalysis] HRAS, KRAS, NRAS.
LAT acts on and is acted on by [activation, catalysis, same complex, same reaction, shared input] GRB2, ITK.
LAT acts on and is acted on by [activation, catalysis, same complex, shared input] SHC1.
LAT acts on and is acted on by [catalysis, same complex, same reaction, shared input] GRAP2, LCP2, PLCG1, VAV1.
LAT acts on and is acted on by [catalysis, same complex, shared input] BTK, PLCG2, SOS1, TEC, VAV2, VAV3.
LAT is acted on by [activation, catalysis, same complex, same reaction] LCK, ZAP70.
LAT is acted on by [activation, catalysis, same complex] LYN, SYK.
LAT is acted on by [activation, catalysis, same reaction] B2M, CD247, CD3D, CD3E, CD3G.
LAT is acted on by [activation, catalysis] CD4, HLA-DRA, HLA-DRB1, IGHE.
LAT is acted on by [activation, same reaction] CD8A, CD8B, HLA-A, TRAV3, TRB.
LAT is acted on by [activation] FCER1A, FCER1G, FCGR2A, MS4A2, PTPN1.
LAT is acted on by [catalysis, same complex] FYN.
LAT is acted on by [catalysis] HLA-DPA1, HLA-DPB1, HLA-DQA1, HLA-DQA2, HLA-DQB1, HLA-DQB2, HLA-DRB3, HLA-DRB4, HLA-DRB5, HLA-E, IGHV, IGHV1-2, IGHV1-46, IGHV1-69, IGHV2-5, IGHV2-70, IGHV3-11, IGHV3-13, IGHV3-23, IGHV3-30, IGHV3-33, IGHV3-48, IGHV3-53, IGHV3-7, IGHV3-9, IGHV4-34, IGHV4-39, IGHV4-59, IGHV7-81, IGKC, IGKV1-12, IGKV1-16, IGKV1-17, IGKV1-33, IGKV1-39, IGKV1-5, IGKV1D-12, IGKV1D-16, IGKV2-29, IGKV2-30, IGKV2D-28, IGKV2D-30, IGKV2D-40, IGKV3-11, IGKV3-15, IGKV3-20, IGKV3D-20, IGKV4-1, IGKV5-2, IGLC1, IGLC2, IGLC3, IGLC6, IGLC7, IGLV, IGLV1-40, IGLV1-44, IGLV1-47, IGLV1-51, IGLV2-11, IGLV2-14, IGLV2-23, IGLV2-8, IGLV3-1, IGLV3-19, IGLV3-21, IGLV3-25, IGLV3-27, IGLV6-57, IGLV7-43, KLRC2, KLRD1, KLRK1, TRAC, TRAV19, TRAV29DV5, TRAV8-4, TRBC1, TRBV12-3, TRBV7-9, TREM2, TYROBP, V1-11, V1-13, V1-16, V1-20, V1-3, V1-5, V1-7, V1-9, V2-11, V2-15, V2-17, V2-19, V2-8, V3-2, V3-3, V3-4, V4-1, V4-2, V4-6, V5-1, V5-4, V5-6.
LAT is acted on by [expression control] CTCF, IRF4, JUND, NFKB1, STAT3, TCF12.
LAT is functionally linked, without direction, to [same complex, shared input] CRK, CRKL, DBNL, FYB1, MAP4K1, NCK1, NCK2, PAK1, PAK2, PAK3, SOS2.
LAT is functionally linked, without direction, to [same complex] BLK, FGR, HCK, SRC, YES1.
LAT is functionally linked, without direction, to [same reaction, shared input] LAT2.
LAT is functionally linked, without direction, to [shared input] CBL.
LAT is inhibited by (-) [inhibition] CD101.